MIBiG BGC0003383: Pepticinnamin G, Pepticinnamin H, Pepticinnamin I

Organism: Streptomyces sp. PKU-MA01144 (NCBI taxon 2729138)
Biosynthetic class: NRPS, Type I (release by macrolactamization (diketopiperazine) [doi:10.1021/acs.joc.0c01113]); PKS, Type II aromatic (cyclases Pep6)
Locus: JABBPM010000034.1, positions 113953-156315. Evidence linking the locus to the compound: Heterologous expression [doi:10.1021/acs.joc.0c01113]; Enzymatic assays [doi:10.1021/acs.joc.0c01113]; Knock-out studies [doi:10.1021/acs.joc.0c01113]
Annotation: completeness complete, quality questionable.

Compounds
Pepticinnamin G: C43H50N5O10Cl, 831.3246 Da; SMILES O=C(N[C@@H](CC1=CC=C(O)C=C1)C(N(C)[C@@H](CC2=C(Cl)C(O)=C(OC)C=C2)C(N(C)[C@@H](C)C(OC[C@H]3NC(CNC3=O)=O)=O)=O)=O)/C=C/C4=CC=CC=C4/C=C\CCC; structure evidence: Mass spectrometry [doi:10.1021/acs.joc.0c01113]; database ids npatlas:NPA033140, pubchem:169492313
Pepticinnamin H: C38H44N3O8Cl, 705.2817 Da; SMILES CCC/C=C\C1=CC=CC=C1/C=C/C(N[C@H](C(N([C@H](C(N([C@H](C(O)=O)C)C)=O)CC2=C(C(O)=C(C=C2)OC)Cl)C)=O)CC3=CC=C(C=C3)O)=O; structure evidence: Mass spectrometry [doi:10.1021/acs.joc.0c01113]; database ids npatlas:NPA033141, pubchem:169492314
Pepticinnamin I: C39H46ClN3O8, 719.2973 Da; SMILES CCC/C=C\C1=CC=CC=C1/C=C/C(N[C@H](C(N([C@H](C(N([C@H](C(OC)=O)C)C)=O)CC2=C(C(O)=C(C=C2)OC)Cl)C)=O)CC3=CC=C(C=C3)O)=O; structure evidence: Mass spectrometry [doi:10.1021/acs.joc.0c01113]; database ids npatlas:NPA033142, pubchem:169492315

Annotated genes
pep1 (HHX38_15430): tryptophan 7-halogenase
pep2 (HHX38_15435): non-ribosomal peptide synthetase
pep3 (HHX38_15440): MbtH family protein
pep4 (HHX38_15445): neocarzinostatin
pep5 (HHX38_15450): beta-ketoacyl-[acyl-carrier-protein] synthase family protein
pep6 (HHX38_15455): 3-oxoacyl-ACP synthase
pep7 (HHX38_15460): NAD(P)/FAD-dependent oxidoreductase
pep8 (HHX38_15465): hypothetical protein
pep9 (HHX38_15470): methyltransferase
pep10 (HHX38_15475): amino acid hydroxylase
pep11 (HHX38_15480): acyl carrier protein
pep12 (HHX38_15485): beta-ketoacyl-[acyl-carrier-protein] synthase family protein
pep13 (HHX38_15490): 3-oxoacyl-ACP synthase
pep14 (HHX38_15495): hypothetical protein
pep15 (HHX38_15500): alpha/beta hydrolase
pep16 (HHX38_15505): hypothetical protein
pep17 (HHX38_15510): 3-oxoacyl-ACP synthase
pep18 (HHX38_15515): 3-oxoacyl-[acyl-carrier-protein] reductase
pep19 (HHX38_15520): isomerase
pep20 (HHX38_15525): acyl carrier protein
pep21 (HHX38_15530): hypothetical protein
pep22 (HHX38_15535): DsrE family protein
pep23 (HHX38_15540): hypothetical protein
pep24 (HHX38_15545): hypothetical protein
pep25 (HHX38_15550): beta-hydroxyacyl-ACP dehydratase
pep26 (HHX38_15555): hypothetical protein
pep27 (HHX38_15560): DUF3995 domain-containing protein
pep28 (HHX38_15565): non-ribosomal peptide synthetase
pep29 (HHX38_15570): hypothetical protein
pep30 (HHX38_15575): cation/H(+) antiporter

Enzyme order: Pep11+Pep20,Pep4+Pep5+Pep12+Pep13+Pep14+Pep17,Pep24+Pep25,Pep18->Pep19->Pep6->Pep2+Pep10+Pep9+Pep1->Pep28 => Pepticinnamin G (O=C(N[C@@H](CC1=CC=C(O)C=C1)C(N(C)[C@@H](CC2=C(Cl)C(O)=C(OC)C=C2)C(N(C)[C@@H](C)C(OC[C@H]3NC(CNC3=O)=O)=O)=O)=O)/C=C/C4=CC=CC=C4/C=C\CCC) [doi:10.1021/acs.joc.0c01113]

References: doi:10.1021/acs.joc.0c01113